Candidate Homo sapiens genes, from OCR of the figure and alias matching: MTOR, STAT3, JAK2

Caption: Schematic overview of Cepharanthine (CEP) anticancer mechanisms. CEP exerts multifaceted antitumor effects: it induces intrinsic mitochondrial apoptosis through reactive oxygen species (ROS) generation, cytochrome c release, endoplasmic reticulum (ER) stress, and extrinsic death-receptor signaling. On the plasma membrane, CEP reverses multidrug resistance by inhibiting ABC transporters ABCC10/MRP7 and ABCB1/MDR1, thereby increasing intracellular drug accumulation. Additional actions include induction of cell cycle arrest, suppression of metastasis, invasion, and angiogenesis, and modulation of key oncogenic pathways—PI3K/Akt/mTOR, NF-κB, JAK2/STAT3, Wnt/β-catenin, and MAPK—to collectively inhibit cancer cell proliferation and survival. (Created with BioRender.com)
Paper: Anticancer Effects of Cepharanthine: an Updated Minireview. Pei-Yin Yang, et al. J Cancer. 2026;17(5). PMC13189844, F2
Pathway figure: Cepharanthine (CEP) anticancer mechanisms
